Pathway: 3-deoxy-D-manno-octulosonate biosynthesis
Organism: Burkholderia mallei (strain ATCC 23344)

Class: Carbohydrate biosynthesis

Sub-pathway: 3-deoxy-D-manno-octulosonate from D-ribulose 5-phosphate
Step 2 of 3: 2-dehydro-3-deoxyphosphooctonate aldolase, gene kdsA (BMA1690), UniProt Q62J09, EC 2.5.1.55
  D-arabinose 5-phosphate + phosphoenolpyruvate + H2O = 3-deoxy-alpha-D-manno-2-octulosonate-8-phosphate + phosphate [RHEA:14053]
  Location: Cytoplasm
  Evidence for the pathway: by sequence model
